Left side:
- a 5-methyl-2'-deoxycytidine in DNA: GENERIC:11370; reactive part 5-methyl dCMP residue (CHEBI:85454)
- L-ascorbate: CHEBI:38290; formula C6H7O6, charge -1; SMILES O=C1O[C@H]([C@@H](O)CO)C([O-])=C1O
- O2 [dioxygen]: CHEBI:15379; formula O2, charge 0; SMILES O=O
Right side:
- a (8S,9S)-5-glyceryl-2'-deoxycytidine in DNA: GENERIC:15515; reactive part (8S,9S)-5-glyceryldeoxycytidine 5'-phosphate residue (CHEBI:143613)
- glyoxylate: CHEBI:36655; formula C2HO3, charge -1; SMILES O=CC(=O)[O-]
- CO2 [carbon dioxide]: CHEBI:16526; formula CO2, charge 0; SMILES O=C=O
Reaction SMILES (left to right): *O[C@H]1C[C@H](N2C=C(C)C(N)=NC2=O)O[C@@H]1COP(*)(=O)[O-].[H][C@]1([C@@H](O)CO)OC(=O)C(O)=C1[O-].O=O>>*O[C@H]1C[C@H](N2C=C(C[C@H](O)[C@@H](O)CO)C(N)=NC2=O)O[C@@H]1COP(*)(=O)[O-].[H]C(=O)C(=O)[O-].O=C=O
Status: approved, chemically balanced.

Enzymes curated in Swiss-Prot (1 proteins, 1 organisms):
- Chlamydomonas reinhardtii (Chlamydomonas smithii): CMD1, 5-methylcytosine-modifying enzyme 1 (A0A2K3D5Z7; physiological direction left-to-right; experimental; PMID:31043749, PMID:33531488)

Literature: PMID:31043749

These participants make up RHEA:60132: a 5-methyl-2'-deoxycytidine in DNA + L-ascorbate + O2 = a (8S,9S)-5-glyceryl-2'-deoxycytidine in DNA + glyoxylate + CO2
Gene Ontology function: GO:0120204 methylcytosine to 5-glyceryl-methylcytosine dioxygenase activity
